Organism: Saccharomyces cerevisiae S288C
Assembly: Heterododecamer

Components:
HIR1 (Protein HIR1, UniProt P32479), 2 copies
HIR2 (Protein HIR2, UniProt P32480), 4 copies
HIR3 (Histone transcription regulator 3, UniProt P47171), 2 copies
HPC2 (Histone promoter control protein 2, UniProt Q01448), 4 copies

PDB structures: 8GHL, 8GHA, 9J5E
EMDB maps: EMD-40029, EMD-40006
Evidence: physical interaction evidence used in manual assertion (ECO:0000353); intact:EBI-10895677
References: PMID 9001207, PMID 18091724, PMID 16264190, PMID 38925115, PMID 40449483

Complex: HIR histone chaperone complex
Complex Portal accession: CPX-124

Histone chaperone complex which promotes nucleosome assembly. Cooperates with the ASF1 (P32447) co-chaperone to deposit histone (H3/H4)2 tetramers on DNA for replication-independent chromatin assembly. Prevents SWI/SNF chromatin remodeling activity. Binds to and represses transcription of histone genes throughout the cell cycle, but does not repress transcription in G1/S phase.

Properties: Molecular weight = 617.5 kDa. Forms an arc-shaped dimer. The core structure consists of two HIR1/HIR2/HIR2 trimers and the N-terminal segments of HIR3, creating a central cavity that accommodates two copies of HPC2. One HPC2 copy directly engages ASF1/H3/H4, positioning this in a conformation suitable for histone (H3/H4)2 tetramer assembly.

Gene Ontology: nucleosome assembly (GO:0006334); HIR complex (GO:0000417); histone chaperone activity (GO:0140713); regulation of chromatin organization (GO:1902275)